Bamb_3558 regulon
Burkholderia vietnamiensis G4, RegPrecise 3

Regulator family: GntR/MocR
Regulator locus tag: Bcep1808_4710
Regulog: Bamb_3558 - Burkholderia
Regulator type: Transcription factor
Size: 1 genes in 1 operons
Method: comparative genomics reconstruction; positions are relative to the first gene's start codon

Regulated operons:
Operon Bcep1808_4709
  Site: CCAGATACAGATGT-(11)-ACCGATACAGCGCG-(17)-ACCGCAACAGATCG-(9)-GAATCTGTCCCGCT at -170 (score 22.9)
  Bcep1808_4709: hypothetical protein
